OptFlux repository model iVS941: Vitamins & Cofactor Biosynthesis
Organism: Methanosarcina acetivorans C2A
36 reactions and 19 genes.
The model file names no subsystems; reactions are grouped by the subsystem or pathway that their identifiers have in BiGG, VMH, KEGG or MetaCyc, so a group may be only a fragment of its pathway.

- GTP + L Lactate -> 2 phospho L lactate + GDP + H in the cytosol. 2 phospho L lactate synthase, no gene assigned.
- 2 phospho L lactate + GTP + H -> lactyl 2 diphospho 5 guanosine + Diphosphate in the cytosol. LPPG synthetase (EC 2.7.7.68), encoded by MA_RS04870.
- 7 8 didemethyl 8 hydroxy 5 deazariboflavin + lactyl 2 diphospho 5 guanosine -> coenzyme ferredoxin 420 0 + GMP + H in the cytosol. LPPG Fo 2 phospho L lactate transferase (EC 2.7.8.28), encoded by cofD.
- coenzyme ferredoxin 420 0 + L Glutamate + GTP -> coenzyme ferredoxin 420 1 + GDP + H + Phosphate in the cytosol. gamma F420 0 gamma L glutamate ligase (EC 6.3.2.31), encoded by MA_RS00710 or cofE.
- coenzyme ferredoxin 420 1 + L Glutamate + GTP -> coenzyme ferredoxin 420 2 oxidized + GDP + H + Phosphate in the cytosol. gamma F420 1 gamma L glutamate ligase (EC 6.3.2.34), encoded by MA_RS00710 or cofE.
- ATP + coenzyme ferredoxin 420 2 oxidized -> coenzyme F390 adenosine + Diphosphate in the cytosol. coenzyme F390 synthetase ATP (EC 2.7.7.), encoded by MA_RS08960 or MA_RS11640 or MA_RS20100 or ftsA.
- coenzyme F390 adenosine + H2O -> AMP + coenzyme ferredoxin 420 2 oxidized + H in the cytosol. coenzyme F390 hydrolase ATP, no gene assigned.
- coenzyme ferredoxin 420 2 oxidized + GTP -> coenzyme F390 guanosine + Diphosphate in the cytosol. coenzyme F390 synthetase GTP (EC 2.7.7.), encoded by MA_RS08960 or MA_RS11640 or MA_RS20100 or ftsA.
- coenzyme F390 guanosine + H2O -> coenzyme ferredoxin 420 2 oxidized + GMP + H in the cytosol. coenzyme F390 hydrolase GTP, no gene assigned.
- coenzyme ferredoxin 420 2 oxidized + L Glutamate + GTP -> coenzyme ferredoxin 420 3 + GDP + H + Phosphate in the cytosol. gamma F420 2 gamma L glutamate ligase, encoded by MA_RS00710 or cofE.
- coenzyme ferredoxin 420 3 + L Glutamate + GTP -> coenzyme ferredoxin 420 4 + GDP + H + Phosphate in the cytosol. gamma F420 3 gamma L glutamate ligase, encoded by MA_RS00710 or cofE.
- coenzyme ferredoxin 420 4 + L Glutamate + GTP -> coenzyme ferredoxin 420 5 + GDP + H + Phosphate in the cytosol. gamma F420 4 gamma L glutamate ligase, encoded by MA_RS00710 or cofE.
- coenzyme ferredoxin 420 5 + L Glutamate + GTP -> coenzyme ferredoxin 420 6 + GDP + H + Phosphate in the cytosol. gamma F420 5 gamma L glutamate ligase, encoded by MA_RS00710 or cofE.
- coenzyme ferredoxin 420 6 + L Glutamate + GTP -> coenzyme ferredoxin 420 7 + GDP + H + Phosphate in the cytosol. gamma F420 6 gamma L glutamate ligase, encoded by MA_RS00710 or cofE.
- coenzyme ferredoxin 420 2 oxidized + H + Isopentenyl diphosphate + Nicotinamide adenine dinucleotide reduced -> Dimethylallyl diphosphate + coenzyme ferredoxin 420 2 reduced + NAD+ in the cytosol. isopentenyl diphosphate isomerase type3, encoded by fni.
- coenzyme ferredoxin 420 2 oxidized + H + Isopentenyl diphosphate + Nicotinamide adenine dinucleotide phosphate reduced -> Dimethylallyl diphosphate + coenzyme ferredoxin 420 2 reduced + NADP+ in the cytosol. isopentenyl diphosphate isomerase type3, encoded by fni.
- Riboflavin -> 5 hydroxybenzimidazole + unknown riboflavin degradation product in the cytosol. 5 hydroxybenzimidazole synthase, no gene assigned.
- 5 hydroxybenzimidazole + Nicotinate D ribonucleotide -> N1 5 Phospho alpha D ribosyl 5 hydroxybenzimidazole + H + Nicotinate in the cytosol. Nicotinate nucleotide 5 hydroxybenzimidazole phosphoribosyltransferase, encoded by cobT.
- N1 5 Phospho alpha D ribosyl 5 hydroxybenzimidazole + H2O -> Phosphate + N1 alpha D ribosyl 5 hydroxybenzimidazole in the cytosol. alpha ribazole 5 phosphate phosphatase, encoded by cobZ.
- Adenosine GDP cobinamide + N1 alpha D ribosyl 5 hydroxybenzimidazole -> Adenosylcobalamin HBI + GMP + H in the cytosol. Adenosylcobalamin 5 phosphate synthase, encoded by cobS.
- Adenosyl cobinamide + H2O -> adenosyl cobyric acid + 1 Aminopropan 2 ol in the cytosol. Adenosyl cobinamide amidohydrolase (EC 3.5.1.90), encoded by MA_RS08425.
- 1 Aminopropan 2 ol + ATP -> ADP + D 1 Aminopropan 2 ol O phosphate + H in the cytosol. aminopropanol phosphorylase, encoded by cobZ.
- ATP + Cob I alamin HBI + H -> Adenosylcobalamin HBI + Inorganic triphosphate in the cytosol. cob I alamin HBI adenosyltransferase, encoded by MA_RS10825.
- Cob I alamin -> Cobinamide + unknown degradation product of cbl1 for adocbl HBI synthesis in the cytosol. cob I alamin degradation, no gene assigned.
- 3 4 Hydroxyphenyl pyruvate + 4 1 D Ribitylamino 5 aminouracil + H2O + 2 NADP+ -> 7 8 didemethyl 8 hydroxy 5 deazariboflavin + 2 H + 2 Nicotinamide adenine dinucleotide phosphate reduced + Ammonium + Oxalate in the cytosol. 7 8 didemethyl 8 hydroxy 5 deazariboflavin synthetase, encoded by (cofG and cofH) or (cofH) or (cofH) or cofH.
- 2 ATP + dihydrosirohydrochlorin + 2 L Glutamine + 2 H2O + nickel -> 2 ADP + coenzyme F390 precursor 1 + 2 L Glutamate + 5 H + 2 Phosphate in the cytosol. coenzyme F430 precursor synthase 1 aminase, no gene assigned.
- coenzyme F390 precursor 1 + 2 H + Nicotinamide adenine dinucleotide reduced -> coenzyme F430 precursor 2 + NAD+ in the cytosol. coenzyme F430 precursor synthase 2 reduction, no gene assigned.
- coenzyme F430 precursor 2 + H + Nicotinamide adenine dinucleotide reduced -> coenzyme f430 precursor 3 + NAD+ in the cytosol. coenzyme F430 precursor synthase 3 reduction, no gene assigned.
- coenzyme f430 precursor 3 -> 15 17 seco F430 17 acid in the cytosol. coenzyme F430 precursor synthase 4 cyclization, no gene assigned.
- H + 15 17 seco F430 17 acid -> coenzyme F430 + H2O in the cytosol. coenzyme F430 precursor synthase 5 cyclization, no gene assigned.
- H2O + triaminopyrimidine triphosphate -> 2 5 Diamino 6 hydroxy 4 5 phosphoribosylamino pyrimidine + H + Diphosphate in the cytosol. triaminopyrimidine triphosphate phosphorilase, no gene assigned.
- 2 5 Diamino 6 hydroxy 4 5 phosphoribosylamino pyrimidine + H + Nicotinamide adenine dinucleotide reduced -> 2 5 diamino 6 ribitylamino 4 3H pyrimidinone 5 phosphate + NAD+ in the cytosol. 2 5 diamino 6 ribosylamino 4 3H pyrimidinone 5 phosphate reductase, encoded by MA_RS21355 and MA_RS02305.
- H + Nicotinamide adenine dinucleotide reduced + Oxaloacetate -> L Malate + NAD+ in the cytosol. malate dehydrogenase other direction (EC 1.1.1.299, 1.1.1.37), encoded by mdh.
- L Malate + NADP+ <-> H + Nicotinamide adenine dinucleotide phosphate reduced + Oxaloacetate in the cytosol. malate dehydrogenase NADP (EC 1.1.1.299, 1.1.1.82), encoded by mdh.
- 3 Sulfopyruvate + H + Nicotinamide adenine dinucleotide reduced -> NAD+ + L sulfolactate in the cytosol. L sulfolactate dehydrogenase NAD irreversible other direction (EC 1.1.1.310), encoded by mdh.
- NADP+ + L sulfolactate <-> 3 Sulfopyruvate + H + Nicotinamide adenine dinucleotide phosphate reduced in the cytosol. L sulfolactate dehydrogenase NADP (EC 1.1.1.272), encoded by mdh.